CDCA5 (cell division cycle associated 5)
Signalling relations curated in SPIKE. Organism: Homo sapiens.

- Downstream: CDCA5 activates (+) Cohesin by mrna stability, acting on SMC3 [Schmitz 2007, PMID 17349791]
- Interacts with: XRCC6 (IP) [PMID 16169070]